Type: protein
Organism: Homo sapiens

Curated causal relations that act on it:
- PTPN12 (Tyrosine-protein phosphatase non-receptor type 12) down-regulates [this protein] by dephosphorylation at Tyr392 (QDNDQPDyDSVASDE), Tyr592 (NSTPESDyDNTPNDM), Tyr286 (EELAMDVyDEVDRRE).
  Evidence (PMID 16317044; Homo sapiens): Conversely, a gfp-pkl phosphorylation mutant, y286/392/592f (gfp-pkl triple yf) (brown et al., 2005), was not phosphorylated during adhesion and the addition of ptp-pest had no effect, suggesting one or more of these tyrosine residues are dephosphorylated by ptppest. Taken together, these data strongly suggest pkl as a direct substrate for ptp-pest.

Regulated entity: GIT2
Identifier: Q14161
Protein name: ARF GTPase-activating protein GIT2